AIFM1: innate immunity interactions
Curated in InnateDB. Organism: Homo sapiens.

- ADRB2 physically associates with AIFM1 (physical association). coimmunoprecipitation, epithelial cell, embryonic kidney cell line, PMID 23798571
- RNF2 (RING1B) physically associates with AIFM1 (physical association). anti bait coimmunoprecipitation, epithelial cell, prostate gland, PMID 24457600
- SUZ12 physically associates with AIFM1 (physical association). anti bait coimmunoprecipitation, epithelial cell, prostate gland, PMID 24457600